PLCZ1 (phospholipase C, zeta 1)
Signalling relations curated in SPIKE. Organism: Homo sapiens.

- Member of: PLC (family)